# LPS-assembly protein LptD (gene LPTD, UniProt Q9K187, HMDBP13730)

Organism: Neisseria meningitidis MC58
Specific function: Together with LptE, is involved in the assembly of lipopolysaccharide (LPS) at the surface of the outer membrane.
Domains: LptD (PF04453)

## Associated metabolites
Lipopolysaccharide

## Gene Ontology
Biological process: lipopolysaccharide export; Gram-negative-bacterium-type cell outer membrane assembly; response to organic substance
Cellular component: cell outer membrane

## References
PMID 10710307, PMID 17038831